Mapkapk5 (MAP kinase-activated protein kinase 5)
Mus musculus, PhosphoSitePlus regulatory sites

Protein type: EC 2.7.11.1; KINASE; Kinase, protein; Protein kinase, CAMK; Protein kinase, Ser/Thr (non-receptor); Tumor suppressor
UniProt: O54992

Modified sites with a known effect (3):
- S115 phosphorylation: GELFHRIsQHRHFTE | domain Pkinase | function: protein stabilization; molecular association, regulation; intracellular localization | process: transcription, induced; signaling pathway regulation | protein binding: ERK3 (induced) | note: induces Atg1 expression, regulates ERK3/MK5 pathway | PMID 32139423
- T182 phosphorylation: VDQGDLMtPQFTPYY | domain Pkinase | function: acetylation; intracellular localization; phosphorylation; enzymatic activity, induced | note: increases acetylation MAPKAPK5-K364; induces phosphorylation of RHEB | PMID 12242275; 21336308; 23685072
- K364 acetylation: NPILRKRkLLGTKPK | function: enzymatic activity, induced | process: carcinogenesis, inhibited; cell growth, inhibited | note: oncogene-induced senescence | PMID 23685072
